# 1,6-dihydro-beta-NAD:oxygen oxidoreductase (H2O2-forming)
KEGG reaction R11505

Equation:
1,6-Dihydro-beta-NAD + H+ + Oxygen <=> NAD+ + Hydrogen peroxide

Compounds:
NAD+ (C00003, C21H28N7O14P2)
Oxygen (C00007, O2)
Hydrogen peroxide (C00027, H2O2)
H+ (C00080, H)
1,6-Dihydro-beta-NAD (C21424, C21H29N7O14P2)

Substrate-product pairs:
NAD+ / 1,6-Dihydro-beta-NAD (RC03456)

Enzymes:
renalase (EC 1.6.3.5)

Cross-references:
RHEA: 47999
